A microbial biotransformation rule
Aerobic Likelihood: Neutral
EAWAG-BBD Reaction(s):
- 4-Carboxy-4'-sulfoazobenzene ([O-]C(=O)c1ccc(cc1)N=Nc1ccc(cc1)S([O-])(=O)=O) + 4H+ + 4e- => 4-Aminobenzenesulfonate (Nc1ccc(cc1)S([O-])(=O)=O) + 4-Aminobenzoate (Nc1ccc(cc1)C([O-])=O); catalysed by 4-carboxy-4'-sulfoazobenzene reductase (EC 1.7.1.-); reference: Blumel S, Contzen M, Lutz M, Stolz A, Knackmuss HJ. Appl Environ Microbiol (1998) 64(6): 2315-7.
- Mordant Yellow 3 (Oc1ccc(cc1C([O-])=O)N=Nc1ccc2cc(ccc2c1)S([O-])(=O)=O) + 2NADH + 2H+ => 5-Aminosalicylate (Nc1ccc(O)c(c1)C([O-])=O) + 6-Amino-2-naphthalenesulfonic acid (Nc1ccc2cc(ccc2c1)S([O-])(=O)=O) + 2NAD+; catalysed by azoreductase (EC 1.7.1.6); reference: Haug W, Schmidt A, Nortemann B, Hempel DC, Stolz A, Knackmuss HJ. Appl Environ Microbiol (1991) 57(11): 3144-9.
Similarities:
bt0391: primary Imine --> Aldehyde
Enzymes whose known reactions match this rule in silico (enviLink): 4-carboxy-4`-sulfoazobenzene reductase (EC 1.7.1.-); azoreductase (EC 1.7.1.6).

Rule bt0146: Diazene -> RNH2 + R'NH2.